Reaction: chitosan exo-1,4-beta-D-glucosaminidase
KEGG reaction R08715
Also called: chitosan glucosaminohydrolase

[Equation]
Chitosan(n+1) + H2O <=> Chitosan(n) + D-Glucosamine

[Compounds]
- H2O (C00001, H2O)
- D-Glucosamine (C00329, C6H13NO5)
- Chitosan (C00734, C12H24N2O9(C6H11NO4)n)

[Substrate-product pairs]
- D-Glucosamine / Chitosan (RC00049)

[Enzymes]
- exo-1,4-beta-D-glucosaminidase (EC 3.2.1.165)

[Comment]
- Same as: R06225
